Pathway: L-lysine biosynthesis via DAP pathway
Organism: Histophilus somni (strain 129Pt) (Haemophilus somnus)

Class: Amino-acid biosynthesis

Sub-pathway: (S)-tetrahydrodipicolinate from L-aspartate
Step 3 of 4: 4-hydroxy-tetrahydrodipicolinate synthase, gene dapA (HS_0492), UniProt Q0I260, EC 4.3.3.7
  L-aspartate 4-semialdehyde + pyruvate = (2S,4S)-4-hydroxy-2,3,4,5-tetrahydrodipicolinate + H2O + H(+) [RHEA:34171]
  Location: Cytoplasm
  Function: Catalyzes the condensation of (S)-aspartate-beta-semialdehyde [(S)-ASA] and pyruvate to 4-hydroxy-tetrahydrodipicolinate (HTPA).
  Evidence for the pathway: by sequence model
Step 4 of 4: 4-hydroxy-tetrahydrodipicolinate reductase, gene dapB (HS_0835), UniProt Q0I3N1, EC 1.17.1.8
  (S)-2,3,4,5-tetrahydrodipicolinate + NAD(+) + H2O = (2S,4S)-4-hydroxy-2,3,4,5-tetrahydrodipicolinate + NADH + H(+) [RHEA:35323]
  (S)-2,3,4,5-tetrahydrodipicolinate + NADP(+) + H2O = (2S,4S)-4-hydroxy-2,3,4,5-tetrahydrodipicolinate + NADPH + H(+) [RHEA:35331]
  Location: Cytoplasm
  Function: Catalyzes the conversion of 4-hydroxy-tetrahydrodipicolinate (HTPA) to tetrahydrodipicolinate.
  Evidence for the pathway: by sequence model

Sub-pathway: LL-2,6-diaminopimelate from (S)-tetrahydrodipicolinate (succinylase route)
Step 1 of 3: 2,3,4,5-tetrahydropyridine-2,6-dicarboxylate N-succinyltransferase, gene dapD (HS_0785), UniProt Q0I2K0, EC 2.3.1.117
  (S)-2,3,4,5-tetrahydrodipicolinate + succinyl-CoA + H2O = (S)-2-succinylamino-6-oxoheptanedioate + CoA [RHEA:17325]
  Location: Cytoplasm
  Evidence for the pathway: by sequence model
Step 3 of 3: Succinyl-diaminopimelate desuccinylase, gene dapE (HS_0578), UniProt Q0I1X3, EC 3.5.1.18
  N-succinyl-(2S,6S)-2,6-diaminopimelate + H2O = (2S,6S)-2,6-diaminopimelate + succinate [RHEA:22608]
  Cofactors: Zn(2+), Co(2+)
  Function: Catalyzes the hydrolysis of N-succinyl-L,L-diaminopimelic acid (SDAP), forming succinate and LL-2,6-diaminopimelate (DAP), an intermediate involved in the bacterial biosynthesis of lysine and meso-diaminopimelic acid, an essential component of bacterial cell walls.
  Evidence for the pathway: by sequence model

Sub-pathway: DL-2,6-diaminopimelate from LL-2,6-diaminopimelate
Step 1 of 1: Diaminopimelate epimerase, gene dapF (HS_1610), UniProt Q0I572, EC 5.1.1.7
  (2S,6S)-2,6-diaminopimelate = meso-2,6-diaminopimelate [RHEA:15393]
  Location: Cytoplasm
  Function: Catalyzes the stereoinversion of LL-2,6-diaminopimelate (L,L-DAP) to meso-diaminopimelate (meso-DAP), a precursor of L-lysine and an essential component of the bacterial peptidoglycan.
  Evidence for the pathway: by sequence model
